THI7 (SGD:S000004227)
GO-CAM causal activity model. Organism: Saccharomyces cerevisiae S288C.

Annotated activities:
- THI7 has 5-amino-1-ribofuranosylimidazole-4-carboxamide transmembrane transporter activity [genetic interaction: PMID 24778186]
- THI7 acts in 5-amino-1-ribofuranosylimidazole-4-carboxamide transmembrane transport [genetic interaction: PMID 24778186]
- THI7 acts in thiamine transport [mutant phenotype: PMID 16850348]
- THI7 has thiamine transmembrane transporter activity [mutant phenotype: PMID 9235906]
Other statements:
- THI7 (located in cell periphery) [high throughput direct assay: PMID 26928762]
- THI7 (located in plasma membrane) [direct assay: PMID 16850348]